MNXR130342: reaction in the MetaNetX namespace

Reaction: Gentamicin C phosphate (MNXM167798) + ADP (MNXM40333) = ATP (MNXM3) + Gentamicin C (MNXM739924)
Not balanced or not checked.
EC numbers: 2.7.1

The same reaction in each source database:
- SABIO-RK 11244: ATP + Gentamicin C = ADP + Gentamicin C phosphate
